BDS1 (SGD:S000005524)
GO-CAM causal activity model. Organism: Saccharomyces cerevisiae S288C.

Annotated activities:
- BDS1 has linear primary-alkylsulfatase activity [PMID 15947202]
- BDS1 acts in dodecyl sulfate metabolic process [PMID 15947202]
- BDS1 has zinc ion binding [PMID 30358795]
Other statements:
- BDS1 has no recorded location [GO_REF:0000015]